GALNT1 (Homo sapiens): relations recorded in HumanCyc
The pairs below are inferred automatically from reactions and complexes. Any citations are for those, not for the pair itself.

GALNT1 catalyses a step that follows the step catalysed by CDC14A [PMID 7592619, 8690719]; CDC14B [PMID 7592619, 8690719]; CDC14C [PMID 7592619, 8690719]; CDKN3 [PMID 7592619, 8690719]; CHP1 [PMID 7592619, 8690719]; CTDNEP1 [PMID 7592619, 8690719]; CTDP1 [PMID 7592619, 8690719]; CTDSP1 [PMID 7592619, 8690719]; CTDSP2 [PMID 7592619, 8690719]; DUSP1 [PMID 7592619, 8690719]; DUSP10 [PMID 7592619, 8690719]; DUSP12 [PMID 7592619, 8690719]; DUSP13A [PMID 7592619, 8690719]; DUSP13B [PMID 7592619, 8690719]; DUSP14 [PMID 7592619, 8690719]; DUSP15 [PMID 7592619, 8690719]; DUSP16 [PMID 7592619, 8690719]; DUSP18 [PMID 7592619, 8690719]; DUSP19 [PMID 7592619, 8690719]; DUSP2 [PMID 7592619, 8690719]; DUSP21 [PMID 7592619, 8690719]; DUSP22 [PMID 7592619, 8690719]; DUSP23 [PMID 7592619, 8690719]; DUSP26 [PMID 7592619, 8690719]; DUSP28 [PMID 7592619, 8690719].
GALNT1 catalyses a step that follows the step catalysed by DUSP29 [PMID 7592619, 8690719]; DUSP3 [PMID 7592619, 8690719]; DUSP4 [PMID 7592619, 8690719]; DUSP5 [PMID 7592619, 8690719]; DUSP6 [PMID 7592619, 8690719]; DUSP7 [PMID 7592619, 8690719]; DUSP8 [PMID 7592619, 8690719]; DUSP9 [PMID 7592619, 8690719]; EPM2A [PMID 7592619, 8690719]; GALE [PMID 7592619, 8690719, 15175331]; ILKAP [PMID 7592619, 8690719]; OGA [PMID 7592619, 8690719, 11788610]; PHLPP1 [PMID 7592619, 8690719]; PHLPP2 [PMID 7592619, 8690719]; PPEF1 [PMID 7592619, 8690719]; PPEF2 [PMID 7592619, 8690719]; PPM1A [PMID 7592619, 8690719]; PPM1B [PMID 7592619, 8690719]; PPM1D [PMID 7592619, 8690719]; PPM1E [PMID 7592619, 8690719]; PPM1F [PMID 7592619, 8690719]; PPM1G [PMID 7592619, 8690719]; PPM1H [PMID 7592619, 8690719]; PPM1J [PMID 7592619, 8690719]; PPM1K [PMID 7592619, 8690719].
GALNT1 catalyses a step that follows the step catalysed by PPM1L [PMID 7592619, 8690719]; PPM1M [PMID 7592619, 8690719]; PPM1N [PMID 7592619, 8690719]; PPP1CA [PMID 7592619, 8690719]; PPP1CC [PMID 7592619, 8690719]; PPP1R10 [PMID 7592619, 8690719]; PPP1R1C [PMID 7592619, 8690719]; PPP1R2C [PMID 7592619, 8690719]; PPP1R2P1 [PMID 7592619, 8690719]; PPP1R3B [PMID 7592619, 8690719]; PPP1R3C [PMID 7592619, 8690719]; PPP1R3D [PMID 7592619, 8690719]; PPP1R7 [PMID 7592619, 8690719]; PPP2CA [PMID 7592619, 8690719]; PPP2R1A [PMID 7592619, 8690719]; PPP2R5C [PMID 7592619, 8690719]; PPP3CA [PMID 7592619, 8690719]; PPP3CB [PMID 7592619, 8690719]; PPP3CC [PMID 7592619, 8690719]; PPP3R2 [PMID 7592619, 8690719]; PPP4C [PMID 7592619, 8690719]; PPP4R1L [PMID 7592619, 8690719]; PPP4R2 [PMID 7592619, 8690719]; PPP5C [PMID 7592619, 8690719]; PPP6C [PMID 7592619, 8690719].
GALNT1 catalyses a step that follows the step catalysed by PPTC7 [PMID 7592619, 8690719]; PTEN [PMID 7592619, 8690719, 9256433]; PTPMT1 [PMID 7592619, 8690719]; SSH1 [PMID 7592619, 8690719]; SSH2 [PMID 7592619, 8690719]; SSH3 [PMID 7592619, 8690719]; SSU72 [PMID 7592619, 8690719]; UBLCP1 [PMID 7592619, 8690719]; UGT2A1 [PMID 7592619, 8690719].
GALNT1 catalyses a step that precedes the step catalysed by NME1 [PMID 7592619, 8690719, 9924799]; NME2 [PMID 7592619, 8690719, 9924799]; NME2P1 [PMID 7592619, 8690719]; NME3 [PMID 7592619, 8690719]; NME4 [PMID 7592619, 8690719, 9098850]; NME5 [PMID 7592619, 8690719]; NME6 [PMID 7592619, 8690719]; NME7 [PMID 7592619, 8690719]; RRM1 [PMID 7592619, 8690719, 16376858]; RRM2 [PMID 7592619, 8690719, 16376858]; RRM2B [PMID 7592619, 8690719].
GALNT1 controls consumption of UDP-N-acetyl-alpha-D-galactosamine(2-) [PMID 7592619, 8690719].
GALNT1 controls production of UDP(3-) [PMID 7592619, 8690719, 9295285, 9394011, 9765313, 10767557 and 5 more].